Collaborative effects between pRb family proteins and p53 in invasive urothelial tumorigenesis
Biology of urothelial tumorigenesis: insights from genetically engineered mice. Xue-Ru Wu. Cancer Metastasis Rev. 2009 Dec;28(3-4):281-290. PMC2797413, Fig. 2

Collaborative effects between pRb family proteins and p53 in invasive urothelial tumorigenesis. a Ablation of pRb specifically in urothelium leads to E2F1 over-expression which in turn up-regulates the p53 pathway and pRb family protein p107 along with transcriptional repressor E2F4. These compensatory urothelial defenses cause urothelial cells to undergo cell-cycle arrest and apoptosis. b Additional ablation of p53 in urothelial cells lacking pRb effectively blunted apoptotic response, resulting in late-onset hyperplasia and nuclear atypia. c Treatment of urothelial cells lacking both pRb and p53 with bladder carcinogen BBN down-regulates p107 and triggers invasive urothelial tumorigenesis. This model emphasizes the collaborative effects among pRb family proteins and p53 in invasive urothelial tumor initiation. This figure was reprinted with permission from Ref.
